A KEGG ortholog group

Reactions catalysed:
  4-Deoxy-4-sulfo-D-erythrose <=> 4-Deoxy-4-sulfo-D-erythrulose (R13008)

Pathways:
  Sulfoquinovose metabolism (map00566)
  Metabolic pathways (map01100)

Modules:
  Sulfoquinovose degradation, beta-sulfoquinovose => isethionate (M01052)

This ortholog is 4-deoxy-4-sulfo-D-erythrose isomerase.
KEGG ortholog K28646
Symbol: sqwI
EC: 5.3.1.37
